Pathway: dTTP biosynthesis
Organism: Acinetobacter baumannii (strain AB307-0294)

Class: Pyrimidine metabolism

Member: Thymidylate synthase, gene thyA (ABBFA_003076), UniProt B7H0P4, EC 2.1.1.45
  dUMP + (6R)-5,10-methylene-5,6,7,8-tetrahydrofolate = 7,8-dihydrofolate + dTMP [RHEA:12104]
  Location: Cytoplasm
  Evidence for the pathway: by sequence model
